Organism: Homo sapiens
Category: Metabolite Pathway / Metabolic

Compounds and other labels in the diagram
Amino acids; Protein

Pathway: Anrukinzumab Drug Metabolism (SMP0129031)